MIR99B: innate immunity interactions
Curated in InnateDB. Organism: Homo sapiens.

- EGR1 interacts with MIR99B (physical association; MIR99B dna). chromatin immunoprecipitation assay, lymphocyte, chronic myeloid leukemia cell line, PMID 20811575